Possible Homo sapiens genes, matched automatically to the figure's text: KEAP1, RBX1, NOX4, AKR1C1, GCLC, NQO1, MAF
Possible Mus musculus genes, matched automatically to the figure's text: hs, Keap1, Rbx1, Nox4, Gclc, Nqo1, Maf

Caption: Regulation of HN on Keap1/Nrf2 signaling pathway under oxidative stress. HN promotes Keap1 degradation and release of Nrf2. Under stress conditions, HN inhibits the expression of Keap1, promotes the dissociation of Nrf2 and Keap1, activates the expression of antioxidant genes (SOD, CAD, HO-1, NQO1), and protects mitochondria from oxidative stress damage. Stress also triggers UPRmt, promotes the expression of antioxidant genes and the recovery of mitochondrial function, further promoting the formation of HN.
Paper: Protective Mechanism of Humanin Against Oxidative Stress in Aging-Related Cardiovascular Diseases. He Cai, et al. Front Endocrinol (Lausanne). 2021;12:683151. PMC8222669, F2
Pathway figure: Protective Mechanism of Humanin Against Oxidative Stress in Aging-Related Cardiovascular Diseases
